# Glycerol-3-phosphate dehydrogenase [NAD+], cytoplasmic (gene GPD1, UniProt Q5EA88, BMDBP00931) (part 34 of 47)

Organism: Bos taurus

## Pathways
De Novo Triacylglycerol Biosynthesis TG(20:0/20:3(5Z,8Z,11Z)/22:6(4Z,7Z,10Z,13Z,16Z,19Z)) (SMP0076241); De Novo Triacylglycerol Biosynthesis TG(20:0/20:3(5Z,8Z,11Z)/24:0) (SMP0076242); De Novo Triacylglycerol Biosynthesis TG(20:0/20:3(5Z,8Z,11Z)/24:1(15Z)) (SMP0076243); De Novo Triacylglycerol Biosynthesis TG(20:0/20:3(8Z,11Z,14Z)/20:3(8Z,11Z,14Z)) (SMP0076244); De Novo Triacylglycerol Biosynthesis TG(20:0/20:3(8Z,11Z,14Z)/20:4(5Z,8Z,11Z,14Z)) (SMP0076245); De Novo Triacylglycerol Biosynthesis TG(20:0/20:3(8Z,11Z,14Z)/20:4(8Z,11Z,14Z,17Z)) (SMP0076246); De Novo Triacylglycerol Biosynthesis TG(20:0/20:3(8Z,11Z,14Z)/20:5(5Z,8Z,11Z,14Z,17Z)) (SMP0076247); De Novo Triacylglycerol Biosynthesis TG(20:0/20:3(8Z,11Z,14Z)/22:0) (SMP0076248); De Novo Triacylglycerol Biosynthesis TG(20:0/20:3(8Z,11Z,14Z)/22:1(13Z)) (SMP0076249); De Novo Triacylglycerol Biosynthesis TG(20:0/20:3(8Z,11Z,14Z)/22:2(13Z,16Z)) (SMP0076250); De Novo Triacylglycerol Biosynthesis TG(20:0/20:3(8Z,11Z,14Z)/22:4(7Z,10Z,13Z,16Z)) (SMP0076251); De Novo Triacylglycerol Biosynthesis TG(20:0/20:3(8Z,11Z,14Z)/22:5(4Z,7Z,10Z,13Z,16Z)) (SMP0076252); De Novo Triacylglycerol Biosynthesis TG(20:0/20:3(8Z,11Z,14Z)/22:5(7Z,10Z,13Z,16Z,19Z)) (SMP0076253); De Novo Triacylglycerol Biosynthesis TG(20:0/20:3(8Z,11Z,14Z)/22:6(4Z,7Z,10Z,13Z,16Z,19Z)) (SMP0076254); De Novo Triacylglycerol Biosynthesis TG(20:0/20:3(8Z,11Z,14Z)/24:0) (SMP0076255); De Novo Triacylglycerol Biosynthesis TG(20:0/20:3(8Z,11Z,14Z)/24:1(15Z)) (SMP0076256); De Novo Triacylglycerol Biosynthesis TG(20:0/20:4(5Z,8Z,11Z,14Z)/20:4(5Z,8Z,11Z,14Z)) (SMP0076257); De Novo Triacylglycerol Biosynthesis TG(20:0/20:4(5Z,8Z,11Z,14Z)/20:4(8Z,11Z,14Z,17Z)) (SMP0076258); De Novo Triacylglycerol Biosynthesis TG(20:0/20:4(5Z,8Z,11Z,14Z)/20:5(5Z,8Z,11Z,14Z,17Z)) (SMP0076259); De Novo Triacylglycerol Biosynthesis TG(20:0/20:4(5Z,8Z,11Z,14Z)/22:0) (SMP0076260); De Novo Triacylglycerol Biosynthesis TG(20:0/20:4(5Z,8Z,11Z,14Z)/22:1(13Z)) (SMP0076261); De Novo Triacylglycerol Biosynthesis TG(20:0/20:4(5Z,8Z,11Z,14Z)/22:2(13Z,16Z)) (SMP0076262); De Novo Triacylglycerol Biosynthesis TG(20:0/20:4(5Z,8Z,11Z,14Z)/22:4(7Z,10Z,13Z,16Z)) (SMP0076263); De Novo Triacylglycerol Biosynthesis TG(20:0/20:4(5Z,8Z,11Z,14Z)/22:5(4Z,7Z,10Z,13Z,16Z)) (SMP0076264); De Novo Triacylglycerol Biosynthesis TG(20:0/20:4(5Z,8Z,11Z,14Z)/22:5(7Z,10Z,13Z,16Z,19Z)) (SMP0076265); De Novo Triacylglycerol Biosynthesis TG(20:0/20:4(5Z,8Z,11Z,14Z)/22:6(4Z,7Z,10Z,13Z,16Z,19Z)) (SMP0076266); De Novo Triacylglycerol Biosynthesis TG(20:0/20:4(5Z,8Z,11Z,14Z)/24:0) (SMP0076267); De Novo Triacylglycerol Biosynthesis TG(20:0/20:4(5Z,8Z,11Z,14Z)/24:1(15Z)) (SMP0076268); De Novo Triacylglycerol Biosynthesis TG(20:0/20:4(8Z,11Z,14Z,17Z)/20:4(8Z,11Z,14Z,17Z)) (SMP0076269); De Novo Triacylglycerol Biosynthesis TG(20:0/20:4(8Z,11Z,14Z,17Z)/20:5(5Z,8Z,11Z,14Z,17Z)) (SMP0076270); De Novo Triacylglycerol Biosynthesis TG(20:0/20:4(8Z,11Z,14Z,17Z)/22:0) (SMP0076271); De Novo Triacylglycerol Biosynthesis TG(20:0/20:4(8Z,11Z,14Z,17Z)/22:1(13Z)) (SMP0076272); De Novo Triacylglycerol Biosynthesis TG(20:0/20:4(8Z,11Z,14Z,17Z)/22:2(13Z,16Z)) (SMP0076273); De Novo Triacylglycerol Biosynthesis TG(20:0/20:4(8Z,11Z,14Z,17Z)/22:4(7Z,10Z,13Z,16Z)) (SMP0076274); De Novo Triacylglycerol Biosynthesis TG(20:0/20:4(8Z,11Z,14Z,17Z)/22:5(4Z,7Z,10Z,13Z,16Z)) (SMP0076275); De Novo Triacylglycerol Biosynthesis TG(20:0/20:4(8Z,11Z,14Z,17Z)/22:5(7Z,10Z,13Z,16Z,19Z)) (SMP0076276); De Novo Triacylglycerol Biosynthesis TG(20:0/20:4(8Z,11Z,14Z,17Z)/22:6(4Z,7Z,10Z,13Z,16Z,19Z)) (SMP0076277); De Novo Triacylglycerol Biosynthesis TG(20:0/20:4(8Z,11Z,14Z,17Z)/24:0) (SMP0076278); De Novo Triacylglycerol Biosynthesis TG(20:0/20:4(8Z,11Z,14Z,17Z)/24:1(15Z)) (SMP0076279); De Novo Triacylglycerol Biosynthesis TG(20:0/20:5(5Z,8Z,11Z,14Z,17Z)/20:5(5Z,8Z,11Z,14Z,17Z)) (SMP0076280); De Novo Triacylglycerol Biosynthesis TG(20:0/20:5(5Z,8Z,11Z,14Z,17Z)/22:0) (SMP0076281); De Novo Triacylglycerol Biosynthesis TG(20:0/20:5(5Z,8Z,11Z,14Z,17Z)/22:1(13Z)) (SMP0076282); De Novo Triacylglycerol Biosynthesis TG(20:0/20:5(5Z,8Z,11Z,14Z,17Z)/22:2(13Z,16Z)) (SMP0076283); De Novo Triacylglycerol Biosynthesis TG(20:0/20:5(5Z,8Z,11Z,14Z,17Z)/22:4(7Z,10Z,13Z,16Z)) (SMP0076284); De Novo Triacylglycerol Biosynthesis TG(20:0/20:5(5Z,8Z,11Z,14Z,17Z)/22:5(4Z,7Z,10Z,13Z,16Z)) (SMP0076285); De Novo Triacylglycerol Biosynthesis TG(20:0/20:5(5Z,8Z,11Z,14Z,17Z)/22:5(7Z,10Z,13Z,16Z,19Z)) (SMP0076286); De Novo Triacylglycerol Biosynthesis TG(20:0/20:5(5Z,8Z,11Z,14Z,17Z)/22:6(4Z,7Z,10Z,13Z,16Z,19Z)) (SMP0076287); De Novo Triacylglycerol Biosynthesis TG(20:0/20:5(5Z,8Z,11Z,14Z,17Z)/24:0) (SMP0076288); De Novo Triacylglycerol Biosynthesis TG(20:0/20:5(5Z,8Z,11Z,14Z,17Z)/24:1(15Z)) (SMP0076289); De Novo Triacylglycerol Biosynthesis TG(20:0/21:0/21:0) (SMP0108389); De Novo Triacylglycerol Biosynthesis TG(20:0/21:0/22:0) (SMP0108370); De Novo Triacylglycerol Biosynthesis TG(20:0/21:0/a-13:0) (SMP0109231); De Novo Triacylglycerol Biosynthesis TG(20:0/21:0/a-15:0) (SMP0109232); De Novo Triacylglycerol Biosynthesis TG(20:0/21:0/a-17:0) (SMP0109233); De Novo Triacylglycerol Biosynthesis TG(20:0/21:0/a-21:0) (SMP0109234); De Novo Triacylglycerol Biosynthesis TG(20:0/21:0/a-25:0) (SMP0109235); De Novo Triacylglycerol Biosynthesis TG(20:0/21:0/i-12:0) (SMP0109236); De Novo Triacylglycerol Biosynthesis TG(20:0/21:0/i-13:0) (SMP0109237); De Novo Triacylglycerol Biosynthesis TG(20:0/21:0/i-14:0) (SMP0109238); De Novo Triacylglycerol Biosynthesis TG(20:0/21:0/i-15:0) (SMP0109239); De Novo Triacylglycerol Biosynthesis TG(20:0/21:0/i-16:0) (SMP0109240); De Novo Triacylglycerol Biosynthesis TG(20:0/21:0/i-17:0) (SMP0109241); De Novo Triacylglycerol Biosynthesis TG(20:0/21:0/i-18:0) (SMP0109242); De Novo Triacylglycerol Biosynthesis TG(20:0/21:0/i-19:0) (SMP0109243); De Novo Triacylglycerol Biosynthesis TG(20:0/21:0/i-20:0) (SMP0109244); De Novo Triacylglycerol Biosynthesis TG(20:0/21:0/i-21:0) (SMP0109245); De Novo Triacylglycerol Biosynthesis TG(20:0/21:0/i-22:0) (SMP0109246); De Novo Triacylglycerol Biosynthesis TG(20:0/21:0/i-24:0) (SMP0109247); De Novo Triacylglycerol Biosynthesis TG(20:0/22:0/22:0) (SMP0076290); De Novo Triacylglycerol Biosynthesis TG(20:0/22:0/22:1(13Z)) (SMP0076291); De Novo Triacylglycerol Biosynthesis TG(20:0/22:0/22:2(13Z,16Z)) (SMP0076292); De Novo Triacylglycerol Biosynthesis TG(20:0/22:0/22:4(7Z,10Z,13Z,16Z)) (SMP0076293); De Novo Triacylglycerol Biosynthesis TG(20:0/22:0/22:5(4Z,7Z,10Z,13Z,16Z)) (SMP0076294); De Novo Triacylglycerol Biosynthesis TG(20:0/22:0/22:5(7Z,10Z,13Z,16Z,19Z)) (SMP0076295); De Novo Triacylglycerol Biosynthesis TG(20:0/22:0/22:6(4Z,7Z,10Z,13Z,16Z,19Z)) (SMP0076296); De Novo Triacylglycerol Biosynthesis TG(20:0/22:0/24:0) (SMP0076297); De Novo Triacylglycerol Biosynthesis TG(20:0/22:0/24:1(15Z)) (SMP0076298); De Novo Triacylglycerol Biosynthesis TG(20:0/22:0/a-13:0) (SMP0109248); De Novo Triacylglycerol Biosynthesis TG(20:0/22:0/a-15:0) (SMP0109249); De Novo Triacylglycerol Biosynthesis TG(20:0/22:0/a-17:0) (SMP0109250); De Novo Triacylglycerol Biosynthesis TG(20:0/22:0/a-21:0) (SMP0109251); De Novo Triacylglycerol Biosynthesis TG(20:0/22:0/a-25:0) (SMP0109252); De Novo Triacylglycerol Biosynthesis TG(20:0/22:0/i-12:0) (SMP0109253); De Novo Triacylglycerol Biosynthesis TG(20:0/22:0/i-13:0) (SMP0109254); De Novo Triacylglycerol Biosynthesis TG(20:0/22:0/i-14:0) (SMP0109255); De Novo Triacylglycerol Biosynthesis TG(20:0/22:0/i-15:0) (SMP0109256); De Novo Triacylglycerol Biosynthesis TG(20:0/22:0/i-16:0) (SMP0109257); De Novo Triacylglycerol Biosynthesis TG(20:0/22:0/i-17:0) (SMP0109258); De Novo Triacylglycerol Biosynthesis TG(20:0/22:0/i-18:0) (SMP0109259); De Novo Triacylglycerol Biosynthesis TG(20:0/22:0/i-19:0) (SMP0109260); De Novo Triacylglycerol Biosynthesis TG(20:0/22:0/i-20:0) (SMP0109261); De Novo Triacylglycerol Biosynthesis TG(20:0/22:0/i-21:0) (SMP0109262); De Novo Triacylglycerol Biosynthesis TG(20:0/22:0/i-22:0) (SMP0109263); De Novo Triacylglycerol Biosynthesis TG(20:0/22:0/i-24:0) (SMP0109264); De Novo Triacylglycerol Biosynthesis TG(20:0/22:1(13Z)/22:1(13Z)) (SMP0076299); De Novo Triacylglycerol Biosynthesis TG(20:0/22:1(13Z)/22:2(13Z,16Z)) (SMP0076300); De Novo Triacylglycerol Biosynthesis TG(20:0/22:1(13Z)/22:4(7Z,10Z,13Z,16Z)) (SMP0076301); De Novo Triacylglycerol Biosynthesis TG(20:0/22:1(13Z)/22:5(4Z,7Z,10Z,13Z,16Z)) (SMP0076302); De Novo Triacylglycerol Biosynthesis TG(20:0/22:1(13Z)/22:5(7Z,10Z,13Z,16Z,19Z)) (SMP0076303); De Novo Triacylglycerol Biosynthesis TG(20:0/22:1(13Z)/22:6(4Z,7Z,10Z,13Z,16Z,19Z)) (SMP0076304); De Novo Triacylglycerol Biosynthesis TG(20:0/22:1(13Z)/24:0) (SMP0076305); De Novo Triacylglycerol Biosynthesis TG(20:0/22:1(13Z)/24:1(15Z)) (SMP0076306); De Novo Triacylglycerol Biosynthesis TG(20:0/22:2(13Z,16Z)/22:2(13Z,16Z)) (SMP0076307); De Novo Triacylglycerol Biosynthesis TG(20:0/22:2(13Z,16Z)/22:4(7Z,10Z,13Z,16Z)) (SMP0076308); De Novo Triacylglycerol Biosynthesis TG(20:0/22:2(13Z,16Z)/22:5(4Z,7Z,10Z,13Z,16Z)) (SMP0076309); De Novo Triacylglycerol Biosynthesis TG(20:0/22:2(13Z,16Z)/22:5(7Z,10Z,13Z,16Z,19Z)) (SMP0076310); De Novo Triacylglycerol Biosynthesis TG(20:0/22:2(13Z,16Z)/22:6(4Z,7Z,10Z,13Z,16Z,19Z)) (SMP0076311); De Novo Triacylglycerol Biosynthesis TG(20:0/22:2(13Z,16Z)/24:0) (SMP0076312); De Novo Triacylglycerol Biosynthesis TG(20:0/22:2(13Z,16Z)/24:1(15Z)) (SMP0076313); De Novo Triacylglycerol Biosynthesis TG(20:0/22:4(7Z,10Z,13Z,16Z)/22:4(7Z,10Z,13Z,16Z)) (SMP0076314); De Novo Triacylglycerol Biosynthesis TG(20:0/22:4(7Z,10Z,13Z,16Z)/22:5(4Z,7Z,10Z,13Z,16Z)) (SMP0076315); De Novo Triacylglycerol Biosynthesis TG(20:0/22:4(7Z,10Z,13Z,16Z)/22:5(7Z,10Z,13Z,16Z,19Z)) (SMP0076316); De Novo Triacylglycerol Biosynthesis TG(20:0/22:4(7Z,10Z,13Z,16Z)/22:6(4Z,7Z,10Z,13Z,16Z,19Z)) (SMP0076317); De Novo Triacylglycerol Biosynthesis TG(20:0/22:4(7Z,10Z,13Z,16Z)/24:0) (SMP0076318); De Novo Triacylglycerol Biosynthesis TG(20:0/22:4(7Z,10Z,13Z,16Z)/24:1(15Z)) (SMP0076319); De Novo Triacylglycerol Biosynthesis TG(20:0/22:5(4Z,7Z,10Z,13Z,16Z)/22:5(4Z,7Z,10Z,13Z,16Z)) (SMP0076320); De Novo Triacylglycerol Biosynthesis TG(20:0/22:5(4Z,7Z,10Z,13Z,16Z)/22:5(7Z,10Z,13Z,16Z,19Z)) (SMP0076321); De Novo Triacylglycerol Biosynthesis TG(20:0/22:5(4Z,7Z,10Z,13Z,16Z)/22:6(4Z,7Z,10Z,13Z,16Z,19Z)) (SMP0076322); De Novo Triacylglycerol Biosynthesis TG(20:0/22:5(4Z,7Z,10Z,13Z,16Z)/24:0) (SMP0076323); De Novo Triacylglycerol Biosynthesis TG(20:0/22:5(4Z,7Z,10Z,13Z,16Z)/24:1(15Z)) (SMP0076324); De Novo Triacylglycerol Biosynthesis TG(20:0/22:5(7Z,10Z,13Z,16Z,19Z)/22:5(7Z,10Z,13Z,16Z,19Z)) (SMP0076325); De Novo Triacylglycerol Biosynthesis TG(20:0/22:5(7Z,10Z,13Z,16Z,19Z)/22:6(4Z,7Z,10Z,13Z,16Z,19Z)) (SMP0076326); De Novo Triacylglycerol Biosynthesis TG(20:0/22:5(7Z,10Z,13Z,16Z,19Z)/24:0) (SMP0076327); De Novo Triacylglycerol Biosynthesis TG(20:0/22:5(7Z,10Z,13Z,16Z,19Z)/24:1(15Z)) (SMP0076328); De Novo Triacylglycerol Biosynthesis TG(20:0/22:6(4Z,7Z,10Z,13Z,16Z,19Z)/22:6(4Z,7Z,10Z,13Z,16Z,19Z)) (SMP0076329); De Novo Triacylglycerol Biosynthesis TG(20:0/22:6(4Z,7Z,10Z,13Z,16Z,19Z)/24:0) (SMP0076330); De Novo Triacylglycerol Biosynthesis TG(20:0/22:6(4Z,7Z,10Z,13Z,16Z,19Z)/24:1(15Z)) (SMP0076331); De Novo Triacylglycerol Biosynthesis TG(20:0/24:0/24:0) (SMP0076332); De Novo Triacylglycerol Biosynthesis TG(20:0/24:0/24:1(15Z)) (SMP0076333); De Novo Triacylglycerol Biosynthesis TG(20:0/24:1(15Z)/24:1(15Z)) (SMP0076334); De Novo Triacylglycerol Biosynthesis TG(20:0/8:0/10:0) (SMP0108298); De Novo Triacylglycerol Biosynthesis TG(20:0/8:0/14:0) (SMP0108246); De Novo Triacylglycerol Biosynthesis TG(20:0/8:0/15:0) (SMP0108285); De Novo Triacylglycerol Biosynthesis TG(20:0/8:0/16:0) (SMP0108280); De Novo Triacylglycerol Biosynthesis TG(20:0/8:0/19:0) (SMP0108310); De Novo Triacylglycerol Biosynthesis TG(20:0/8:0/21:0) (SMP0108245); De Novo Triacylglycerol Biosynthesis TG(20:0/8:0/22:0) (SMP0108260); De Novo Triacylglycerol Biosynthesis TG(20:0/8:0/8:0) (SMP0108325); De Novo Triacylglycerol Biosynthesis TG(20:0/8:0/a-13:0) (SMP0109265); De Novo Triacylglycerol Biosynthesis TG(20:0/8:0/a-15:0) (SMP0109266); De Novo Triacylglycerol Biosynthesis TG(20:0/8:0/a-17:0) (SMP0109267); De Novo Triacylglycerol Biosynthesis TG(20:0/8:0/a-21:0) (SMP0109268); De Novo Triacylglycerol Biosynthesis TG(20:0/8:0/a-25:0) (SMP0109269); De Novo Triacylglycerol Biosynthesis TG(20:0/8:0/i-12:0) (SMP0109270); De Novo Triacylglycerol Biosynthesis TG(20:0/8:0/i-13:0) (SMP0109271); De Novo Triacylglycerol Biosynthesis TG(20:0/8:0/i-14:0) (SMP0109272); De Novo Triacylglycerol Biosynthesis TG(20:0/8:0/i-15:0) (SMP0109273); De Novo Triacylglycerol Biosynthesis TG(20:0/8:0/i-16:0) (SMP0109274); De Novo Triacylglycerol Biosynthesis TG(20:0/8:0/i-17:0) (SMP0109275); De Novo Triacylglycerol Biosynthesis TG(20:0/8:0/i-18:0) (SMP0109276); De Novo Triacylglycerol Biosynthesis TG(20:0/8:0/i-19:0) (SMP0109277); De Novo Triacylglycerol Biosynthesis TG(20:0/8:0/i-20:0) (SMP0109278); De Novo Triacylglycerol Biosynthesis TG(20:0/8:0/i-21:0) (SMP0109279); De Novo Triacylglycerol Biosynthesis TG(20:0/8:0/i-22:0) (SMP0109280); De Novo Triacylglycerol Biosynthesis TG(20:0/8:0/i-24:0) (SMP0109281); De Novo Triacylglycerol Biosynthesis TG(20:0/a-13:0/a-13:0) (SMP0109282); De Novo Triacylglycerol Biosynthesis TG(20:0/a-13:0/a-15:0) (SMP0109283); De Novo Triacylglycerol Biosynthesis TG(20:0/a-13:0/a-17:0) (SMP0109284); De Novo Triacylglycerol Biosynthesis TG(20:0/a-13:0/a-21:0) (SMP0109285); De Novo Triacylglycerol Biosynthesis TG(20:0/a-13:0/a-25:0) (SMP0109286); De Novo Triacylglycerol Biosynthesis TG(20:0/a-13:0/i-12:0) (SMP0109287); De Novo Triacylglycerol Biosynthesis TG(20:0/a-13:0/i-13:0) (SMP0109288); De Novo Triacylglycerol Biosynthesis TG(20:0/a-13:0/i-14:0) (SMP0109289); De Novo Triacylglycerol Biosynthesis TG(20:0/a-13:0/i-15:0) (SMP0109290); De Novo Triacylglycerol Biosynthesis TG(20:0/a-13:0/i-16:0) (SMP0109291); De Novo Triacylglycerol Biosynthesis TG(20:0/a-13:0/i-17:0) (SMP0109292); De Novo Triacylglycerol Biosynthesis TG(20:0/a-13:0/i-18:0) (SMP0109293); De Novo Triacylglycerol Biosynthesis TG(20:0/a-13:0/i-19:0) (SMP0109294); De Novo Triacylglycerol Biosynthesis TG(20:0/a-13:0/i-20:0) (SMP0109295); De Novo Triacylglycerol Biosynthesis TG(20:0/a-13:0/i-21:0) (SMP0109296); De Novo Triacylglycerol Biosynthesis TG(20:0/a-13:0/i-22:0) (SMP0109297); De Novo Triacylglycerol Biosynthesis TG(20:0/a-13:0/i-24:0) (SMP0109298); De Novo Triacylglycerol Biosynthesis TG(20:0/a-15:0/a-15:0) (SMP0109299); De Novo Triacylglycerol Biosynthesis TG(20:0/a-15:0/a-17:0) (SMP0109300); De Novo Triacylglycerol Biosynthesis TG(20:0/a-15:0/a-21:0) (SMP0109301); De Novo Triacylglycerol Biosynthesis TG(20:0/a-15:0/a-25:0) (SMP0109302); De Novo Triacylglycerol Biosynthesis TG(20:0/a-15:0/i-12:0) (SMP0109303); De Novo Triacylglycerol Biosynthesis TG(20:0/a-15:0/i-13:0) (SMP0109304); De Novo Triacylglycerol Biosynthesis TG(20:0/a-15:0/i-14:0) (SMP0109305); De Novo Triacylglycerol Biosynthesis TG(20:0/a-15:0/i-15:0) (SMP0109306); De Novo Triacylglycerol Biosynthesis TG(20:0/a-15:0/i-16:0) (SMP0109307); De Novo Triacylglycerol Biosynthesis TG(20:0/a-15:0/i-17:0) (SMP0109308); De Novo Triacylglycerol Biosynthesis TG(20:0/a-15:0/i-18:0) (SMP0109309); De Novo Triacylglycerol Biosynthesis TG(20:0/a-15:0/i-19:0) (SMP0109310); De Novo Triacylglycerol Biosynthesis TG(20:0/a-15:0/i-20:0) (SMP0109311); De Novo Triacylglycerol Biosynthesis TG(20:0/a-15:0/i-21:0) (SMP0109312); De Novo Triacylglycerol Biosynthesis TG(20:0/a-15:0/i-22:0) (SMP0109313); De Novo Triacylglycerol Biosynthesis TG(20:0/a-15:0/i-24:0) (SMP0109314); De Novo Triacylglycerol Biosynthesis TG(20:0/a-17:0/a-17:0) (SMP0109315); De Novo Triacylglycerol Biosynthesis TG(20:0/a-17:0/a-21:0) (SMP0109316); De Novo Triacylglycerol Biosynthesis TG(20:0/a-17:0/a-25:0) (SMP0109317); De Novo Triacylglycerol Biosynthesis TG(20:0/a-17:0/i-12:0) (SMP0109318); De Novo Triacylglycerol Biosynthesis TG(20:0/a-17:0/i-13:0) (SMP0109319); De Novo Triacylglycerol Biosynthesis TG(20:0/a-17:0/i-14:0) (SMP0109320); De Novo Triacylglycerol Biosynthesis TG(20:0/a-17:0/i-15:0) (SMP0109321); De Novo Triacylglycerol Biosynthesis TG(20:0/a-17:0/i-16:0) (SMP0109322); De Novo Triacylglycerol Biosynthesis TG(20:0/a-17:0/i-17:0) (SMP0109323); De Novo Triacylglycerol Biosynthesis TG(20:0/a-17:0/i-18:0) (SMP0109324); De Novo Triacylglycerol Biosynthesis TG(20:0/a-17:0/i-19:0) (SMP0109325); De Novo Triacylglycerol Biosynthesis TG(20:0/a-17:0/i-20:0) (SMP0109326); De Novo Triacylglycerol Biosynthesis TG(20:0/a-17:0/i-21:0) (SMP0109327); De Novo Triacylglycerol Biosynthesis TG(20:0/a-17:0/i-22:0) (SMP0109328); De Novo Triacylglycerol Biosynthesis TG(20:0/a-17:0/i-24:0) (SMP0109329); De Novo Triacylglycerol Biosynthesis TG(20:0/a-21:0/12:0) (SMP0109330); De Novo Triacylglycerol Biosynthesis TG(20:0/a-21:0/a-21:0) (SMP0109331); De Novo Triacylglycerol Biosynthesis TG(20:0/a-21:0/a-25:0) (SMP0109332); De Novo Triacylglycerol Biosynthesis TG(20:0/a-21:0/i-12:0) (SMP0109333); De Novo Triacylglycerol Biosynthesis TG(20:0/a-21:0/i-13:0) (SMP0109334); De Novo Triacylglycerol Biosynthesis TG(20:0/a-21:0/i-14:0) (SMP0109335); De Novo Triacylglycerol Biosynthesis TG(20:0/a-21:0/i-15:0) (SMP0109336); De Novo Triacylglycerol Biosynthesis TG(20:0/a-21:0/i-16:0) (SMP0109337); De Novo Triacylglycerol Biosynthesis TG(20:0/a-21:0/i-17:0) (SMP0109338); De Novo Triacylglycerol Biosynthesis TG(20:0/a-21:0/i-18:0) (SMP0109339); De Novo Triacylglycerol Biosynthesis TG(20:0/a-21:0/i-19:0) (SMP0109340); De Novo Triacylglycerol Biosynthesis TG(20:0/a-21:0/i-20:0) (SMP0109341); De Novo Triacylglycerol Biosynthesis TG(20:0/a-21:0/i-21:0) (SMP0109342); De Novo Triacylglycerol Biosynthesis TG(20:0/a-21:0/i-22:0) (SMP0109343); De Novo Triacylglycerol Biosynthesis TG(20:0/a-21:0/i-24:0) (SMP0109344); De Novo Triacylglycerol Biosynthesis TG(20:0/a-25:0/a-25:0) (SMP0109345); De Novo Triacylglycerol Biosynthesis TG(20:0/a-25:0/i-12:0) (SMP0109346); De Novo Triacylglycerol Biosynthesis TG(20:0/a-25:0/i-13:0) (SMP0109347); De Novo Triacylglycerol Biosynthesis TG(20:0/a-25:0/i-14:0) (SMP0109348); De Novo Triacylglycerol Biosynthesis TG(20:0/a-25:0/i-15:0) (SMP0109349); De Novo Triacylglycerol Biosynthesis TG(20:0/a-25:0/i-16:0) (SMP0109350); De Novo Triacylglycerol Biosynthesis TG(20:0/a-25:0/i-17:0) (SMP0109351); De Novo Triacylglycerol Biosynthesis TG(20:0/a-25:0/i-18:0) (SMP0109352); De Novo Triacylglycerol Biosynthesis TG(20:0/a-25:0/i-19:0) (SMP0109353); De Novo Triacylglycerol Biosynthesis TG(20:0/a-25:0/i-20:0) (SMP0109354); De Novo Triacylglycerol Biosynthesis TG(20:0/a-25:0/i-21:0) (SMP0109355); De Novo Triacylglycerol Biosynthesis TG(20:0/a-25:0/i-22:0) (SMP0109356); De Novo Triacylglycerol Biosynthesis TG(20:0/a-25:0/i-24:0) (SMP0109357); De Novo Triacylglycerol Biosynthesis TG(20:0/i-12:0/i-12:0) (SMP0109358); De Novo Triacylglycerol Biosynthesis TG(20:0/i-12:0/i-13:0) (SMP0109359); De Novo Triacylglycerol Biosynthesis TG(20:0/i-12:0/i-14:0) (SMP0109360); De Novo Triacylglycerol Biosynthesis TG(20:0/i-12:0/i-15:0) (SMP0109361); De Novo Triacylglycerol Biosynthesis TG(20:0/i-12:0/i-16:0) (SMP0109362); De Novo Triacylglycerol Biosynthesis TG(20:0/i-12:0/i-17:0) (SMP0109363); De Novo Triacylglycerol Biosynthesis TG(20:0/i-12:0/i-18:0) (SMP0109364); De Novo Triacylglycerol Biosynthesis TG(20:0/i-12:0/i-19:0) (SMP0109365); De Novo Triacylglycerol Biosynthesis TG(20:0/i-12:0/i-20:0) (SMP0109366); De Novo Triacylglycerol Biosynthesis TG(20:0/i-12:0/i-21:0) (SMP0109367); De Novo Triacylglycerol Biosynthesis TG(20:0/i-12:0/i-22:0) (SMP0109368); De Novo Triacylglycerol Biosynthesis TG(20:0/i-12:0/i-24:0) (SMP0109369); De Novo Triacylglycerol Biosynthesis TG(20:0/i-13:0/i-13:0) (SMP0109370); De Novo Triacylglycerol Biosynthesis TG(20:0/i-13:0/i-14:0) (SMP0109371); De Novo Triacylglycerol Biosynthesis TG(20:0/i-13:0/i-15:0) (SMP0109372); De Novo Triacylglycerol Biosynthesis TG(20:0/i-13:0/i-16:0) (SMP0109373); De Novo Triacylglycerol Biosynthesis TG(20:0/i-13:0/i-17:0) (SMP0109374); De Novo Triacylglycerol Biosynthesis TG(20:0/i-13:0/i-18:0) (SMP0109375); De Novo Triacylglycerol Biosynthesis TG(20:0/i-13:0/i-19:0) (SMP0109376); De Novo Triacylglycerol Biosynthesis TG(20:0/i-13:0/i-20:0) (SMP0109377); De Novo Triacylglycerol Biosynthesis TG(20:0/i-13:0/i-21:0) (SMP0109378); De Novo Triacylglycerol Biosynthesis TG(20:0/i-13:0/i-22:0) (SMP0109379); De Novo Triacylglycerol Biosynthesis TG(20:0/i-13:0/i-24:0) (SMP0109380); De Novo Triacylglycerol Biosynthesis TG(20:0/i-14:0/i-14:0) (SMP0109381); De Novo Triacylglycerol Biosynthesis TG(20:0/i-14:0/i-15:0) (SMP0109382); De Novo Triacylglycerol Biosynthesis TG(20:0/i-14:0/i-16:0) (SMP0109383); De Novo Triacylglycerol Biosynthesis TG(20:0/i-14:0/i-17:0) (SMP0109384); De Novo Triacylglycerol Biosynthesis TG(20:0/i-14:0/i-18:0) (SMP0109385); De Novo Triacylglycerol Biosynthesis TG(20:0/i-14:0/i-19:0) (SMP0109386); De Novo Triacylglycerol Biosynthesis TG(20:0/i-14:0/i-20:0) (SMP0109387); De Novo Triacylglycerol Biosynthesis TG(20:0/i-14:0/i-21:0) (SMP0109388); De Novo Triacylglycerol Biosynthesis TG(20:0/i-14:0/i-22:0) (SMP0109389); De Novo Triacylglycerol Biosynthesis TG(20:0/i-14:0/i-24:0) (SMP0109390); De Novo Triacylglycerol Biosynthesis TG(20:0/i-15:0/i-15:0) (SMP0109391); De Novo Triacylglycerol Biosynthesis TG(20:0/i-15:0/i-16:0) (SMP0109392); De Novo Triacylglycerol Biosynthesis TG(20:0/i-15:0/i-17:0) (SMP0109393); De Novo Triacylglycerol Biosynthesis TG(20:0/i-15:0/i-18:0) (SMP0109394); De Novo Triacylglycerol Biosynthesis TG(20:0/i-15:0/i-19:0) (SMP0109395); De Novo Triacylglycerol Biosynthesis TG(20:0/i-15:0/i-20:0) (SMP0109396); De Novo Triacylglycerol Biosynthesis TG(20:0/i-15:0/i-21:0) (SMP0109397); De Novo Triacylglycerol Biosynthesis TG(20:0/i-15:0/i-22:0) (SMP0109398); De Novo Triacylglycerol Biosynthesis TG(20:0/i-15:0/i-24:0) (SMP0109400); De Novo Triacylglycerol Biosynthesis TG(20:0/i-16:0/i-16:0) (SMP0109401); De Novo Triacylglycerol Biosynthesis TG(20:0/i-16:0/i-17:0) (SMP0109402); De Novo Triacylglycerol Biosynthesis TG(20:0/i-16:0/i-18:0) (SMP0109403); De Novo Triacylglycerol Biosynthesis TG(20:0/i-16:0/i-19:0) (SMP0109404); De Novo Triacylglycerol Biosynthesis TG(20:0/i-16:0/i-20:0) (SMP0109405); De Novo Triacylglycerol Biosynthesis TG(20:0/i-16:0/i-21:0) (SMP0109406); De Novo Triacylglycerol Biosynthesis TG(20:0/i-16:0/i-22:0) (SMP0109407)